Probucol
Oryctolagus cuniculus, Comparative Toxicogenomics Database, MeSH D011341

Probucol results in decreased expression of mRNA:
- APOB, APOC3 (PMID 16292755)

Probucol results in decreased activity of protein:
- ACAT1 (PMID 16292755)

Probucol results in increased activity of protein:
- ALOX15 (PMID 7811748)

Interactions in context:
- [Cholesterol, Dietary co-treated with Probucol] results in increased expression of CAT mRNA (PMID 11814474)
- [Cholesterol co-treated with Probucol co-treated with Bezafibrate] results in increased activity of CETP protein (PMID 10406588)
- [Cholesterol co-treated with Probucol] results in increased activity of CETP protein (PMID 10406588)
- Probucol inhibits the reaction [Cholesterol, Dietary results in increased expression of MMP2 mRNA] (PMID 17964422)
- Probucol inhibits the reaction [Cholesterol, Dietary results in increased expression of MMP2 protein] (PMID 17964422)
- Probucol inhibits the reaction [Cholesterol, Dietary results in increased expression of MMP9 mRNA] (PMID 17964422)
- Probucol inhibits the reaction [Cholesterol, Dietary results in increased expression of MMP9 protein] (PMID 17964422)

Effects on cell and tissue processes:
- Probucol inhibits the reaction [Cholesterol, Dietary results in increased lipid catabolic process], in Liver (PMID 11814474)
- [Cholesterol, Dietary co-treated with Probucol] results in increased superoxide dismutase activity, in Liver (PMID 11814474)
